A drug

Properties
  Formula: C19H28N2
  Exact mass: 284.2252
  Mol weight: 284.44

Efficacy
  Antidepressant

Interactions
  Drug interaction

Class
  Neuropsychiatric agent
  DG01730  Non-selective monoamine reuptake inhibitor
  DG01728  Tricyclic antidepressant

This drug is Iprindole (USAN/INN).
KEGG drug D04605

Classification
  Anatomical Therapeutic Chemical (ATC) classification > N NERVOUS SYSTEM > N06 PSYCHOANALEPTICS > N06A ANTIDEPRESSANTS > N06AA Non-selective monoamine reuptake inhibitors > N06AA13 Iprindole
  Drug groups > Neuropsychiatric agent > DG01730  Non-selective monoamine reuptake inhibitor
  Drug groups > Neuropsychiatric agent > DG01728  Tricyclic antidepressant

Comment
  ATC code: N06AA13

Cross-references
  CAS: 5560-72-5
  PubChem: 47206449
  LigandBox: D04605
  NIKKAJI: J9.552D
